Pathway figure: Role of Rho/Rho-kinase pathway in the pathogenesis of cardiovascular diseases
Paper: Reactive oxygen species in cardiovascular health and disease: special references to nitric oxide, hydrogen peroxide, and Rho-kinase. Hiroaki Shimokawa. J Clin Biochem Nutr. 2020 Mar;66(2):83-91. PMC7093293, Fig. 4
Candidate Homo sapiens genes, from OCR of the figure and alias matching: RHO, VAMP2, MIF, BMP2

Caption: Role of Rho/Rho-kinase pathway in the pathogenesis of cardiovascular diseases. Rho/Rho-kinase–mediated pathway plays an important role in the signal transduction initiated by many agonists, including angiotensin II (Ang II), serotonin (5-HT), thrombin, endothelin-1 (ET-1), norepinephrine (NE), platelet-derived growth factor (PDGF), adenosine triphosphate (ATP)/adenosine diphosphate (ADP), and urotensin II (Uro II). Through the modulation of its target effectors, Rho-kinase is substantially involved in vascular smooth muscle contraction (via inhibition of myosin phosphatase) and in the pathogenesis of arteriosclerosis (via activation of ERM, adducin, and other effectors). Whereas statins inhibit Rho at their relatively higher concentrations, they simultaneously inhibit pathways mediated by other G proteins, such as Ras and Rac. By contrast, Rho-kinase inhibitors selectively inhibit Rho-kinase pathway. Solid line indicates proven pathway and dashed line proposed pathway. DG, diacylglycerol; MLC, myosin light chain; PKC, protein kinase C; SmgGDS, small GTP-binding protein dissociation stimulator.
